Organism: Leuconostoc mesenteroides subsp. mesenteroides ATCC 8293
Source: RegPrecise 3
Regulator type: RNA regulatory element
Size: 1 genes in 1 operons
Method: comparative genomics reconstruction; positions are relative to the first gene's start codon

Regulated operons:
Operon COG3603
  Element: CTATAGTTTTCTAGG... at -152 (score 85.2)
  COG3603 (LEUM_1913): hypothetical protein

Regulon: ykkC-yxkD regulon
Biological process: Multidrug resistance
Regulator family: RF00442
Regulog: ykkC-yxkD - Lactobacillaceae
